Defective VWF cleavage by ADAMTS13 variant

Organism: Homo sapiens
Source: Reactome R-HSA-9845621

Under normal physiological conditions, a disintegrin and metalloproteinase with thrombospondin type 1 repeats 13 (ADAMTS13) downregulates VWF procoagulant activity by cleaving the peptide bond between Tyr1605 and Met1606 within the A2 domain of VWF in a shear-dependent manner. Deficiencies in ADAMTS13 activity results in defective cleavage of ultra large VWF multimer in the plasma and are associated with excessive thrombi formation in the microvasculature in patients with thrombotic thrombocytopenic purpura (TTP) (Zheng XL 2015; Sukumar S et al. 2021). TTP is caused either by inherited mutations in the ADAMTS13 gene or by acquired inhibitory autoantibodies directed against the ADAMTS13 protein. This Reactome event describes defective cleavage of VWF by TTP-causing loss-of-function ADAMTS13 variants, A250V, P475S, Q449*, which showed normal or slightly reduced secretion (Kokame K et al., 2002; Uchida T et al., 2004; Markham-Lee Z et al., 2022).
Evidence (PubMed): 33540569, 25587650, 12181489, 15126318, 36281781

Part of: Defects of platelet adhesion to exposed collagen

Steps:

Reaction 1: ADAMTS13 variant does not cleave VWF multimer
Failed reaction: it does not take place, and no products form. Normal inputs: Collagen type I fibril:VWF multimer
Takes place in: extracellular region
Defective catalyst: ADAMTS13 variant, lacking its normal metalloendopeptidase activity (EC 3.4.24.-)
In circulating blood, VWF senses a vessel injury to induce platelet adhesion to vascular injury sites (Reininger AJ 2008; Mojzisch A & Brehm MA 2021). VWF activity is dependent on its extent of multimerization, as larger VWF structures are more thrombogenic and display higher platelet tethering capacity at sites of a vascular injury. Under normal physiological conditions, a disintegrin and metalloproteinase with thrombospondin type 1 repeats 13 (ADAMTS13) downregulates VWF procoagulant activity by cleaving the peptide bond between Tyr1605 and Met1606 within the A2 domain of VWF in a shear-dependent manner (Furlan M et al., 1996; Tsai HM 1996; Crawley JTB et al., 2011). Deficiencies in ADAMTS13 activity results in defective cleavage of ultra large VWF multimer in the plasma and are associated with excessive thrombi formation in the microvasculature in patients with thrombotic thrombocytopenic purpura (TTP) (Zheng XL 2015; Sukumar S et al. 2021). TTP is caused either by inherited mutations in the ADAMTS13 gene or by acquired inhibitory autoantibodies directed against the ADAMTS13 protein. This Reactome event describes defective cleavage of VWF by TTP-causing loss-of-function ADAMTS13 variants, A250V, P475S, Q449*, which showed normal or slightly reduced secretion (Kokame K et al., 2002; Uchida T et al., 2004; Markham-Lee Z et al., 2022).
Where:
  Collagen type I fibril:VWF multimer = complex of Collagen type I fibril, von Willebrand factor multimer
  von Willebrand factor multimer = complex of 50 VWF(764-2813)
  ADAMTS13 variant = any of ADAMTS13 P475S, ADAMTS13 Q449*, ADAMTS13 A250V
Evidence (PubMed): 33540569, 8639781, 25587650, 12181489, 18786007, 15126318, 34572000, 36281781, 21715306, 8639782

Members (2): ADAMTS13, VWF